SLAMF1
Organism: Homo sapiens

Complexes listed under this subunit:
Slam-SAP-SHIP complex: SH2D1A, SLAMF1, INPP5D [Compleat; PMID 11477403]
Slam-SAP complex: SH2D1A x2, SLAMF1 x2 [Compleat, PDB; PMID 11477403; PDB:1d4t, PDB:1ka7, PDB:1ka6, PDB:1d4w]